Organism: Homo sapiens
Category: Drug Action

Compounds and other labels in the diagram
Magnesium

Pathway: Magnesium Drug Metabolism Action Pathway (SMP0145164)